Caption: Mitochondrial Defects in T cells in rheumatoid arthritis. RA CD4+ T cells fail to maintain mitochondrial DNA due to the transcriptional repression of the nuclease MRE11A, a limiting factor in DNA double-strand break repair and replication fork protection. Instability of mtDNA causes leakage of mtDNA fragments into the cytosol, triggering activation of the inflammasome and eventually T cell pyroptotic death. Mitochondrial oxidative phosphorylation is further impaired by the disruption of the TCA cycle. Transcriptional repression of succinyl-CoA ligase (SUCLG2) prevents the conversion of a-ketoglutarate into succinate and forces the TCA cycle to change direction. In a cataploretic reaction, mitochondria of RA T cells produce and export excess citrate, creating an acetyl-CoA-rich environment in the cytoplasm. Together with NADPH generated in the hyperactive pentose phosphate pathway surplus acetyl-CoA enters biosynthesis, specifically lipogenesis. Also, excess acetyl-CoA drives protein acetylation, including the acetylation of microtubules. α-KG, α-ketoglutarate; mtDNA, mitochondrial DNA; SUCLG2, Succinate-CoA Ligase GDP-Forming Subunit Beta.
Paper: Metabolic Control of Autoimmunity and Tissue Inflammation in Rheumatoid Arthritis. Jingtao Qiu, et al. Front Immunol. 2021;12:652771. PMC8050350, F3
Pathway figure: Mitochondrial Defects in T cells in rheumatoid arthritis
